EC 6.3.5.1: NAD(+) synthase (glutamine-hydrolyzing)

Other names: NAD(+) synthetase (glutamine-hydrolyzing); nicotinamide adenine dinucleotide synthetase (glutamine)
Class: Ligases (EC 6.-.-.-) > Forming carbon-nitrogen bonds (EC 6.3.-.-) > Carbon--nitrogen ligases with glutamine as amido-N-donor (EC 6.3.5.-)
Reaction catalysed:
- deamido-NAD(+) + L-glutamine + ATP + H2O = L-glutamate + AMP + diphosphate + NAD(+) + H(+)
Rhea reactions: deamido-NAD(+) + L-glutamine + ATP + H2O = L-glutamate + AMP + diphosphate + NAD(+) + H(+) (RHEA:24384)
Comments:
- NH3 can act instead of glutamine (cf. EC 6.3.1.5).
Pathways recorded on its proteins:
- Cofactor biosynthesis; NAD(+) biosynthesis; NAD(+) from deamido-NAD(+) (L-Gln route) (26)

Swiss-Prot proteins (26 in 26 organisms):
- Acinetobacter baylyi (strain ATCC 33305 / BD413 / ADP1): nadE (Q6F8K4)
- Aquifex aeolicus (strain VF5): nadE (O67091)
- Arabidopsis thaliana (Mouse-ear cress): At1g55090 (Q9C723)
- Bos taurus (Bovine): NADSYN1 (Q3ZBF0)
- Dictyostelium discoideum (Social amoeba): nadsyn1 (Q54ML1)
- Drosophila melanogaster (Fruit fly): Nadsyn (Q9VYA0)
- Gallus gallus (Chicken): NADSYN1 (Q5ZMA6)
- Homo sapiens (Human): NADSYN1 (Q6IA69)
- Macaca fascicularis (Crab-eating macaque) (Cynomolgus monkey): NADSYN1 (Q4R5Y2)
- Mus musculus (Mouse): Nadsyn1 (Q711T7)
- Mycobacterium bovis (strain ATCC BAA-935 / AF2122/97): nadE (P0A5L7)
- Mycobacterium leprae (strain TN): nadE (Q9CBZ6)
- Mycobacterium tuberculosis (strain ATCC 25618 / H37Rv): nadE (P9WJJ3)
- Mycobacterium tuberculosis (strain CDC 1551 / Oshkosh): nadE (P9WJJ2)
- Oryza sativa subsp. indica (Rice): OsI_25032 (A2YII8)
- Oryza sativa subsp. japonica (Rice): Os07g0167100 (Q0D8D4)
- Rattus norvegicus (Rat): Nadsyn1 (Q812E8)
- Rhodobacter capsulatus (Rhodopseudomonas capsulata): nadE (Q03638)
- Saccharomyces cerevisiae (strain ATCC 204508 / S288c) (Baker's yeast): QNS1 (P38795)
- Schizosaccharomyces pombe (strain 972 / ATCC 24843) (Fission yeast): SPCC553.02 (O74940)
- Synechocystis sp. (strain ATCC 27184 / PCC 6803 / Kazusa): nadE (P74292)
- Thermotoga maritima (strain ATCC 43589 / DSM 3109 / JCM 10099 / NBRC 100826 / MSB8): nadE2 (Q9X0Y0)
- Treponema pallidum (strain DSM 117211 / Nichols): nadE (O83759)
- Xanthomonas campestris pv. campestris (strain 8004): nadE (A0A0H2X6L3)
- Xylella fastidiosa (strain 9a5c): nadE (Q9PC24)
- Xylella fastidiosa (strain Temecula1 / ATCC 700964): nadE (Q87D47)
